Antirheumatic Agents
Mus musculus, Comparative Toxicogenomics Database, MeSH D018501

Antirheumatic Agents results in decreased secretion of protein:
- Il6 (PMID 19765281)
